Complex: CAV1-GRK2 complex
Species: Homo sapiens
Database: CORUM
Functions: regulation of protein kinase activity
Cell line: COS-1 cells
Purification: coimmunoprecipitation
Reference: PMID 10085129

Subunits (2):
- CAV1 (caveolin 1): Caveolin-1
- GRK2 (G protein-coupled receptor kinase 2): Beta-adrenergic receptor kinase 1
